RHEA:75923: (S)-4-aminopentanoate + NAD(+) + H2O = 4-oxopentanoate + NH4(+) + NADH + H(+)

Left side:
- (S)-4-aminopentanoate [(S)-4-aminopentanoic acid zwitterion]: CHEBI:194493; formula C5H11NO2, charge 0; SMILES C[C@H]([NH3+])CCC(=O)[O-]
- NAD(+) [NAD(1−)]: CHEBI:57540; formula C21H26N7O14P2, charge -1; SMILES NC(=O)c1ccc[n+]([C@@H]2O[C@H](COP(=O)([O-])OP(=O)([O-])OC[C@H]3O[C@@H](n4cnc5c(N)ncnc54)[C@H](O)[C@@H]3O)[C@@H](O)[C@H]2O)c1
- H2O [water]: CHEBI:15377; formula H2O, charge 0; SMILES O
Right side:
- 4-oxopentanoate: CHEBI:39150; formula C5H7O3, charge -1; SMILES CC(=O)CCC(=O)[O-]
- NH4(+) [ammonium]: CHEBI:28938; formula H4N, charge 1; SMILES [NH4+]
- NADH [NADH(2−)]: CHEBI:57945; formula C21H27N7O14P2, charge -2; SMILES NC(=O)C1=CN([C@@H]2O[C@H](COP(=O)([O-])OP(=O)([O-])OC[C@H]3O[C@@H](n4cnc5c(N)ncnc54)[C@H](O)[C@@H]3O)[C@@H](O)[C@H]2O)C=CC1
- H(+) [hydron]: CHEBI:15378; formula H, charge 1; SMILES [H+]
Reaction SMILES (left to right): C[C@H]([NH3+])CCC(=O)[O-].NC(=O)C1=CC=C[N+]([C@@H]2O[C@H](COP(=O)([O-])OP(=O)([O-])OC[C@H]3O[C@@H](N4C=NC5=C4N=CN=C5N)[C@H](O)[C@@H]3O)[C@@H](O)[C@H]2O)=C1.[H]O[H]>>CC(=O)CCC(=O)[O-].[H][N+]([H])([H])[H].NC(=O)C1=CN([C@@H]2O[C@H](COP(=O)([O-])OP(=O)([O-])OC[C@H]3O[C@@H](N4C=NC5=C4N=CN=C5N)[C@H](O)[C@@H]3O)[C@@H](O)[C@H]2O)C=CC1.[H+]
Status: approved, chemically balanced.
Cross-references: MetaCyc RXN-22977
Comment: Published in: Mayol, O., David, S., Darii, E., Debard, A., Mariage, A., Pellouin, V., Petit, J.L., Salanoubat, M., de Berardinis, V., Zaparucha, A. and Vergne-Vaxelaire, C. Asymmetric reductive amination by a wild-type amine dehydrogenase from the thermophilic bacteria Petrotoga mobilis. Catalysis Science & Technology 6 (2016) 7421–7428. DOI:10.1039/C6CY01625A
Specific form of: a secondary alkyl amine + NAD(+) + H2O = a ketone + NH4(+) + NADH + H(+) (RHEA:74175)

Enzymes curated in Swiss-Prot (1 proteins, 1 organisms):
- Petrotoga mobilis (strain DSM 10674 / SJ95): Pmob_1166, Amine dehydrogenase (A9BHL2; experimental)
